vasopressin, beta mercapto(beta,beta)-cyclopentamethylenepropionic acid(1)-Phe(2)-Ile(4)-Arg(8)-Ala(9)-
organism not stated, Comparative Toxicogenomics Database, MeSH C090529

Interactions in context:
- vasopressin, beta mercapto(beta,beta)-cyclopentamethylenepropionic acid(1)-Phe(2)-Ile(4)-Arg(8)-Ala(9)- binds to and results in decreased activity of AVPR2 protein (PMID 7977526)
